# Cephaloglycin Drug Metabolism Action Pathway (PW144801)

Organism: Homo sapiens
Category: Drug Action

## Compounds and other labels in the diagram
Cephaloglycin